# BLOC1-BLOC2 complex

Organism: Homo sapiens

## Subunits
Biogenesis of lysosome-related organelles complex 1 subunit 1 (BLOC1S1, UniProt P78537). Component of the BLOC-1 complex, a complex that is required for normal biogenesis of lysosome-related organelles (LRO), such as platelet dense granules and melanosomes. In concert with the AP-3 complex, the BLOC-1 complex is required to target membrane protein cargos into vesicles assembled at cell bodies for delivery into neurites and nerve terminals. The BLOC-1 complex, in association with SNARE proteins, is also proposed to be involved in neurite extension. May negatively regulate aerobic respiration through mitochondrial protein lysine-acetylation. May counteract the action of the deacetylase SIRT3 by acetylating and regulating proteins of the mitochondrial respiratory chain including ATP5A1 and NDUFA9.
Biogenesis of lysosome-related organelles complex 1 subunit 2 (BLOC1S2, UniProt Q6QNY1). Component of the BLOC-1 complex, a complex that is required for normal biogenesis of lysosome-related organelles (LRO), such as platelet dense granules and melanosomes. In concert with the AP-3 complex, the BLOC-1 complex is required to target membrane protein cargos into vesicles assembled at cell bodies for delivery into neurites and nerve terminals. The BLOC-1 complex, in association with SNARE proteins, is also proposed to be involved in neurite extension. Plays a role in intracellular vesicle trafficking. May play a role in cell proliferation.
Biogenesis of lysosome-related organelles complex 1 subunit 3 (BLOC1S3, UniProt Q6QNY0). Component of the BLOC-1 complex, a complex that is required for normal biogenesis of lysosome-related organelles (LRO), such as platelet dense granules and melanosomes. In concert with the AP-3 complex, the BLOC-1 complex is required to target membrane protein cargos into vesicles assembled at cell bodies for delivery into neurites and nerve terminals. The BLOC-1 complex, in association with SNARE proteins, is also proposed to be involved in neurite extension. Plays a role in intracellular vesicle trafficking.
Biogenesis of lysosome-related organelles complex 1 subunit 4 (BLOC1S4, UniProt Q9NUP1). Component of the BLOC-1 complex, a complex that is required for normal biogenesis of lysosome-related organelles (LRO), such as platelet dense granules and melanosomes. In concert with the AP-3 complex, the BLOC-1 complex is required to target membrane protein cargos into vesicles assembled at cell bodies for delivery into neurites and nerve terminals. The BLOC-1 complex, in association with SNARE proteins, is also proposed to be involved in neurite extension. Plays a role in intracellular vesicle trafficking.
Dysbindin (DTNBP1, UniProt Q96EV8). Component of the BLOC-1 complex, a complex that is required for normal biogenesis of lysosome-related organelles (LRO), such as platelet dense granules and melanosomes. In concert with the AP-3 complex, the BLOC-1 complex is required to target membrane protein cargos into vesicles assembled at cell bodies for delivery into neurites and nerve terminals. The BLOC-1 complex, in association with SNARE proteins, is also proposed to be involved in neurite extension. Associates with the BLOC-2 complex to facilitate the transport of TYRP1 independent of AP-3 function. Plays a role in synaptic vesicle trafficking and in neurotransmitter release. Plays a role in the regulation of cell surface exposure of DRD2. May play a role in actin cytoskeleton reorganization and neurite outgrowth. May modulate MAPK8 phosphorylation. Appears to promote neuronal transmission and viability through regulating the expression of SNAP25 and SYN1, modulating PI3-kinase-Akt signaling and influencing glutamatergic release. Regulates the expression of SYN1 through binding to its promoter. Modulates prefrontal cortical activity via the dopamine/D2 pathway.
Hermansky-Pudlak syndrome 3 protein (HPS3, UniProt Q969F9). Involved in early stages of melanosome biogenesis and maturation.
Hermansky-Pudlak syndrome 5 protein (HPS5, UniProt Q9UPZ3). May regulate the synthesis and function of lysosomes and of highly specialized organelles, such as melanosomes and platelet dense granules. Regulates intracellular vesicular trafficking in fibroblasts. May be involved in the regulation of general functions of integrins.
Hermansky-Pudlak syndrome 6 protein (HPS6, UniProt Q86YV9). May regulate the synthesis and function of lysosomes and of highly specialized organelles, such as melanosomes and platelet dense granules.
Biogenesis of lysosome-related organelles complex 1 subunit 5 (BLOC1S5, UniProt Q8TDH9). Component of the BLOC-1 complex, a complex that is required for normal biogenesis of lysosome-related organelles (LRO), such as platelet dense granules and melanosomes. In concert with the AP-3 complex, the BLOC-1 complex is required to target membrane protein cargos into vesicles assembled at cell bodies for delivery into neurites and nerve terminals. The BLOC-1 complex, in association with SNARE proteins, is also proposed to be involved in neurite extension. Plays a role in intracellular vesicle trafficking.
Biogenesis of lysosome-related organelles complex 1 subunit 6 (BLOC1S6, UniProt Q9UL45). Component of the BLOC-1 complex, a complex that is required for normal biogenesis of lysosome-related organelles (LRO), such as platelet dense granules and melanosomes. In concert with the AP-3 complex, the BLOC-1 complex is required to target membrane protein cargos into vesicles assembled at cell bodies for delivery into neurites and nerve terminals. The BLOC-1 complex, in association with SNARE proteins, is also proposed to be involved in neurite extension. May play a role in intracellular vesicle trafficking, particularly in the vesicle-docking and fusion process.
SNARE-associated protein Snapin (SNAPIN, UniProt O95295). May modulate a step between vesicle priming, fusion and calcium-dependent neurotransmitter release by potentiating the interaction of synaptotagmins with the SNAREs and the plasma- membrane-associated protein SNAP25. Its phosphorylation state influences exocytotic protein interactions and may regulate synaptic vesicle exocytosis. May also have a role in the mechanisms of SNARE-mediated membrane fusion in non-neuronal cells